Receptor: Rbp4
Organism: Mus musculus
Protein name: Retinol-binding protein 4

Ligands in cell-cell communication lists:
1. Vitamin A: listed by MEBOCOST; metabolite transporter